GAR1 (SGD:S000001131)
Organism: Saccharomyces cerevisiae S288C
Type: Gene Ontology causal activity model

Annotated activities:
- GAR1 has box H/ACA snoRNA binding; input SNR10 [physical interaction: PMID 9556561]
- GAR1 has box H/ACA snoRNA binding; input SNR30 [physical interaction: PMID 9556561]
- GAR1 acts in snRNA pseudouridine synthesis [direct assay: PMID 15962000]
Other statements:
- GAR1 (located in nucleolus) [direct assay: PMID 1531632]
- GAR1 (part of box H/ACA snoRNP complex) [physical interaction: PMID 2898766]